broussoflavonol B
Homo sapiens, Comparative Toxicogenomics Database, MeSH C581891

Effects on cell and tissue processes:
- [[[Tamoxifen results in increased negative regulation of response to drug] which results in decreased susceptibility to Tamoxifen] which affects the susceptibility to broussoflavonol B] inhibits the reaction [[[[Tamoxifen results in increased negative regulation of response to drug] which results in decreased susceptibility to Tamoxifen] which affects the susceptibility to Estradiol] which results in increased activation of protein kinase B activity], in MCF-7 Cells (PMID 34821461)
- [[[Tamoxifen results in increased negative regulation of response to drug] which results in decreased susceptibility to Tamoxifen] which affects the susceptibility to broussoflavonol B] inhibits the reaction [[[[Tamoxifen results in increased negative regulation of response to drug] which results in decreased susceptibility to Tamoxifen] which affects the susceptibility to Estradiol] which results in increased negative regulation of apoptotic process], in MCF-7 Cells (PMID 34821461)
- [[[Tamoxifen results in increased negative regulation of response to drug] which results in decreased susceptibility to Tamoxifen] which affects the susceptibility to broussoflavonol B] which results in increased negative regulation of cell migration, in MCF-7 Cells (PMID 34821461)
- [[[Tamoxifen results in increased negative regulation of response to drug] which results in decreased susceptibility to Tamoxifen] which affects the susceptibility to broussoflavonol B] which results in increased negative regulation of cell population proliferation, in MCF-7 Cells (PMID 34821461)
- [[[Tamoxifen results in increased negative regulation of response to drug] which results in decreased susceptibility to Tamoxifen] which affects the susceptibility to broussoflavonol B] which results in increased negative regulation of G1/S transition of mitotic cell cycle, in MCF-7 Cells (PMID 34821461)
- [[Tamoxifen results in increased negative regulation of response to drug] which results in decreased susceptibility to Tamoxifen] which affects the susceptibility to broussoflavonol B, in MCF-7 Cells (PMID 34821461)
- [[[Tamoxifen results in increased negative regulation of response to drug] which results in decreased susceptibility to Tamoxifen] which affects the susceptibility to broussoflavonol B] inhibits the reaction [[[Tamoxifen results in increased negative regulation of response to drug] which results in decreased susceptibility to Tamoxifen] which affects the susceptibility to Estradiol], in MCF-7 Cells (PMID 34821461)
- [[[Tamoxifen results in increased negative regulation of response to drug] which results in decreased susceptibility to Tamoxifen] which affects the susceptibility to broussoflavonol B] inhibits the reaction [[[[Tamoxifen results in increased negative regulation of response to drug] which results in decreased susceptibility to Tamoxifen] which affects the susceptibility to Estradiol] which results in decreased expression of BAX mRNA], in MCF-7 Cells (PMID 34821461)
- [[[Tamoxifen results in increased negative regulation of response to drug] which results in decreased susceptibility to Tamoxifen] which affects the susceptibility to broussoflavonol B] inhibits the reaction [[[[Tamoxifen results in increased negative regulation of response to drug] which results in decreased susceptibility to Tamoxifen] which affects the susceptibility to Estradiol] which results in decreased expression of CDH1 mRNA], in MCF-7 Cells (PMID 34821461)
- [[[Tamoxifen results in increased negative regulation of response to drug] which results in decreased susceptibility to Tamoxifen] which affects the susceptibility to broussoflavonol B] inhibits the reaction [[[[Tamoxifen results in increased negative regulation of response to drug] which results in decreased susceptibility to Tamoxifen] which affects the susceptibility to Estradiol] which results in decreased expression of CDKN1A mRNA], in MCF-7 Cells (PMID 34821461)
- [[[Tamoxifen results in increased negative regulation of response to drug] which results in decreased susceptibility to Tamoxifen] which affects the susceptibility to broussoflavonol B] inhibits the reaction [[[[Tamoxifen results in increased negative regulation of response to drug] which results in decreased susceptibility to Tamoxifen] which affects the susceptibility to Estradiol] which results in decreased expression of TP53 mRNA], in MCF-7 Cells (PMID 34821461)
- [[[Tamoxifen results in increased negative regulation of response to drug] which results in decreased susceptibility to Tamoxifen] which affects the susceptibility to broussoflavonol B] inhibits the reaction [[[[Tamoxifen results in increased negative regulation of response to drug] which results in decreased susceptibility to Tamoxifen] which affects the susceptibility to Estradiol] which results in increased expression of BCL2 mRNA], in MCF-7 Cells (PMID 34821461)
- [[[Tamoxifen results in increased negative regulation of response to drug] which results in decreased susceptibility to Tamoxifen] which affects the susceptibility to broussoflavonol B] inhibits the reaction [[[[Tamoxifen results in increased negative regulation of response to drug] which results in decreased susceptibility to Tamoxifen] which affects the susceptibility to Estradiol] which results in increased expression of CCND1 mRNA], in MCF-7 Cells (PMID 34821461)
- [[[Tamoxifen results in increased negative regulation of response to drug] which results in decreased susceptibility to Tamoxifen] which affects the susceptibility to broussoflavonol B] inhibits the reaction [[[[Tamoxifen results in increased negative regulation of response to drug] which results in decreased susceptibility to Tamoxifen] which affects the susceptibility to Estradiol] which results in increased expression of CCNE1 mRNA], in MCF-7 Cells (PMID 34821461)
- [[[Tamoxifen results in increased negative regulation of response to drug] which results in decreased susceptibility to Tamoxifen] which affects the susceptibility to broussoflavonol B] inhibits the reaction [[[[Tamoxifen results in increased negative regulation of response to drug] which results in decreased susceptibility to Tamoxifen] which affects the susceptibility to Estradiol] which results in increased expression of CDH2 mRNA], in MCF-7 Cells (PMID 34821461)
- [[[Tamoxifen results in increased negative regulation of response to drug] which results in decreased susceptibility to Tamoxifen] which affects the susceptibility to broussoflavonol B] inhibits the reaction [[[[Tamoxifen results in increased negative regulation of response to drug] which results in decreased susceptibility to Tamoxifen] which affects the susceptibility to Estradiol] which results in increased expression of ESR1 mRNA alternative form], in MCF-7 Cells (PMID 34821461)
- [[[Tamoxifen results in increased negative regulation of response to drug] which results in decreased susceptibility to Tamoxifen] which affects the susceptibility to broussoflavonol B] inhibits the reaction [[[[Tamoxifen results in increased negative regulation of response to drug] which results in decreased susceptibility to Tamoxifen] which affects the susceptibility to Estradiol] which results in increased expression of ESR1 protein alternative form], in MCF-7 Cells (PMID 34821461)
- [[[Tamoxifen results in increased negative regulation of response to drug] which results in decreased susceptibility to Tamoxifen] which affects the susceptibility to broussoflavonol B] inhibits the reaction [[[[Tamoxifen results in increased negative regulation of response to drug] which results in decreased susceptibility to Tamoxifen] which affects the susceptibility to Estradiol] which results in increased expression of GPER1 mRNA], in MCF-7 Cells (PMID 34821461)
- [[[Tamoxifen results in increased negative regulation of response to drug] which results in decreased susceptibility to Tamoxifen] which affects the susceptibility to broussoflavonol B] inhibits the reaction [[[[Tamoxifen results in increased negative regulation of response to drug] which results in decreased susceptibility to Tamoxifen] which affects the susceptibility to Estradiol] which results in increased expression of GPER1 protein], in MCF-7 Cells (PMID 34821461)
- [[[Tamoxifen results in increased negative regulation of response to drug] which results in decreased susceptibility to Tamoxifen] which affects the susceptibility to broussoflavonol B] inhibits the reaction [[[[Tamoxifen results in increased negative regulation of response to drug] which results in decreased susceptibility to Tamoxifen] which affects the susceptibility to Estradiol] which results in increased expression of MMP2 mRNA], in MCF-7 Cells (PMID 34821461)
- [[[Tamoxifen results in increased negative regulation of response to drug] which results in decreased susceptibility to Tamoxifen] which affects the susceptibility to broussoflavonol B] inhibits the reaction [[[[Tamoxifen results in increased negative regulation of response to drug] which results in decreased susceptibility to Tamoxifen] which affects the susceptibility to Estradiol] which results in increased expression of MMP9 mRNA], in MCF-7 Cells (PMID 34821461)
- [[[Tamoxifen results in increased negative regulation of response to drug] which results in decreased susceptibility to Tamoxifen] which affects the susceptibility to broussoflavonol B] inhibits the reaction [[[[Tamoxifen results in increased negative regulation of response to drug] which results in decreased susceptibility to Tamoxifen] which affects the susceptibility to Estradiol] which results in increased phosphorylation of MAPK1 protein], in MCF-7 Cells (PMID 34821461)
- [[[Tamoxifen results in increased negative regulation of response to drug] which results in decreased susceptibility to Tamoxifen] which affects the susceptibility to broussoflavonol B] inhibits the reaction [[[[Tamoxifen results in increased negative regulation of response to drug] which results in decreased susceptibility to Tamoxifen] which affects the susceptibility to Estradiol] which results in increased phosphorylation of MAPK3 protein], in MCF-7 Cells (PMID 34821461)
- [[[Tamoxifen results in increased negative regulation of response to drug] which results in decreased susceptibility to Tamoxifen] which affects the susceptibility to broussoflavonol B] inhibits the reaction [[[[Tamoxifen results in increased negative regulation of response to drug] which results in decreased susceptibility to Tamoxifen] which affects the susceptibility to Estradiol] which results in increased positive regulation of cell migration], in MCF-7 Cells (PMID 34821461)
- [[[Tamoxifen results in increased negative regulation of response to drug] which results in decreased susceptibility to Tamoxifen] which affects the susceptibility to broussoflavonol B] inhibits the reaction [[[[Tamoxifen results in increased negative regulation of response to drug] which results in decreased susceptibility to Tamoxifen] which affects the susceptibility to Estradiol] which results in increased positive regulation of cell population proliferation], in MCF-7 Cells (PMID 34821461)
- [[[Tamoxifen results in increased negative regulation of response to drug] which results in decreased susceptibility to Tamoxifen] which affects the susceptibility to broussoflavonol B] inhibits the reaction [[[[Tamoxifen results in increased negative regulation of response to drug] which results in decreased susceptibility to Tamoxifen] which affects the susceptibility to Estradiol] which results in increased positive regulation of G1/S transition of mitotic cell cycle], in MCF-7 Cells (PMID 34821461)
- [[[Tamoxifen results in increased negative regulation of response to drug] which results in decreased susceptibility to Tamoxifen] which affects the susceptibility to broussoflavonol B] inhibits the reaction [[[[Tamoxifen results in increased negative regulation of response to drug] which results in decreased susceptibility to Tamoxifen] which affects the susceptibility to Tamoxifen] which results in increased positive regulation of cell population proliferation], in MCF-7 Cells (PMID 34821461)
- [[[Tamoxifen results in increased negative regulation of response to drug] which results in decreased susceptibility to Tamoxifen] which affects the susceptibility to broussoflavonol B] which results in decreased expression of CCND1 mRNA, in MCF-7 Cells (PMID 34821461)
- [[[Tamoxifen results in increased negative regulation of response to drug] which results in decreased susceptibility to Tamoxifen] which affects the susceptibility to broussoflavonol B] which results in decreased expression of CCNE1 mRNA, in MCF-7 Cells (PMID 34821461)
- [[[Tamoxifen results in increased negative regulation of response to drug] which results in decreased susceptibility to Tamoxifen] which affects the susceptibility to broussoflavonol B] which results in decreased expression of CDH2 mRNA, in MCF-7 Cells (PMID 34821461)
- [[[Tamoxifen results in increased negative regulation of response to drug] which results in decreased susceptibility to Tamoxifen] which affects the susceptibility to broussoflavonol B] which results in decreased expression of ESR1 mRNA alternative form, in MCF-7 Cells (PMID 34821461)
- [[[Tamoxifen results in increased negative regulation of response to drug] which results in decreased susceptibility to Tamoxifen] which affects the susceptibility to broussoflavonol B] which results in decreased expression of ESR1 protein alternative form, in MCF-7 Cells (PMID 34821461)
- [[[Tamoxifen results in increased negative regulation of response to drug] which results in decreased susceptibility to Tamoxifen] which affects the susceptibility to broussoflavonol B] which results in decreased expression of GPER1 mRNA, in MCF-7 Cells (PMID 34821461)
- [[[Tamoxifen results in increased negative regulation of response to drug] which results in decreased susceptibility to Tamoxifen] which affects the susceptibility to broussoflavonol B] which results in decreased expression of GPER1 protein, in MCF-7 Cells (PMID 34821461)
- [[[Tamoxifen results in increased negative regulation of response to drug] which results in decreased susceptibility to Tamoxifen] which affects the susceptibility to broussoflavonol B] which results in decreased expression of MMP2 mRNA, in MCF-7 Cells (PMID 34821461)
- [[[Tamoxifen results in increased negative regulation of response to drug] which results in decreased susceptibility to Tamoxifen] which affects the susceptibility to broussoflavonol B] which results in decreased expression of MMP9 mRNA, in MCF-7 Cells (PMID 34821461)
- [[[Tamoxifen results in increased negative regulation of response to drug] which results in decreased susceptibility to Tamoxifen] which affects the susceptibility to broussoflavonol B] which results in increased expression of BAX mRNA, in MCF-7 Cells (PMID 34821461)
- [[[Tamoxifen results in increased negative regulation of response to drug] which results in decreased susceptibility to Tamoxifen] which affects the susceptibility to broussoflavonol B] which results in increased expression of CDH1 mRNA, in MCF-7 Cells (PMID 34821461)
- [[[Tamoxifen results in increased negative regulation of response to drug] which results in decreased susceptibility to Tamoxifen] which affects the susceptibility to broussoflavonol B] which results in increased expression of CDKN1A mRNA, in MCF-7 Cells (PMID 34821461)
- [[[Tamoxifen results in increased negative regulation of response to drug] which results in decreased susceptibility to Tamoxifen] which affects the susceptibility to broussoflavonol B] which results in increased expression of TP53 mRNA, in MCF-7 Cells (PMID 34821461)
- [[[Tamoxifen results in increased negative regulation of response to drug] which results in decreased susceptibility to Tamoxifen] which affects the susceptibility to broussoflavonol B] which results in increased positive regulation of apoptotic process, in MCF-7 Cells (PMID 34821461)
